# MYOPATHY, TUBULAR AGGREGATE, 1
Organism: Homo sapiens
Source: DisGeNet, disease

Members (2):
1. CASQ1, STIM1